# succinate-semialdehyde:NAD+ oxidoreductase
KEGG reaction R00713

## Equation
Succinate semialdehyde + NAD+ + H2O <=> Succinate + NADH + H+

## Compounds
- H2O (C00001, H2O)
- NAD+ (C00003, C21H28N7O14P2)
- NADH (C00004, C21H29N7O14P2)
- Succinate (C00042, C4H6O4)
- H+ (C00080, H)
- Succinate semialdehyde (C00232, C4H6O3)

## Substrate-product pairs
- NAD+ / NADH (RC00001)
- Succinate / Succinate semialdehyde (RC00080)

## Pathways
- Alanine, aspartate and glutamate metabolism (map00250)
- Tyrosine metabolism (map00350)
- Butanoate metabolism (map00650)
- Nicotinate and nicotinamide metabolism (map00760)
- Metabolic pathways (map01100)
- Microbial metabolism in diverse environments (map01120)

## Modules
- GABA (gamma-Aminobutyrate) shunt (M00027)

## Enzymes
- succinate-semialdehyde dehydrogenase [NAD(P)+] (EC 1.2.1.16)
- succinate-semialdehyde dehydrogenase (NAD+) (EC 1.2.1.24)

## Orthologs
- succinate-semialdehyde dehydrogenase / glutarate-semialdehyde dehydrogenase (gabD, K00135): budding yeast UGA2; E. coli gabD
- succinate-semialdehyde dehydrogenase (ALDH5A1, K00139): human ALDH5A1
- succinate-semialdehyde dehydrogenase (sad, K08324): E. coli sad
- succinate-semialdehyde dehydrogenase, mitochondrial (SSADH, K17761): Arabidopsis ALDH5F1

## Comment
- NADP+ (ec 1.2.1.16, see R00714)

## Cross-references
- RHEA: 13220
